mitogen-activated protein kinase kinase kinase 7
Class: enzyme
Family: TAK1 subfamily
Genes: human MAP3K7; mouse Map3k7; rat Map3k7

Ligands:
1. 5Z-7-oxozeaenol (inhibitor, inhibition; pIC50 6.5-8.1; human; PMID 23272696, 22621397)
2. CEP-11981 (inhibitor, inhibition; pIC50 7.8; human; PMID 22148921)
3. NG-25 (inhibitor, inhibition, non-selective; pIC50 6.8; human; PMID 25075558)
4. RGB-286638 (inhibitor, inhibition; pIC50 8.3; human; PMID 23807770)
5. Takinib (inhibitor, inhibition, selective; pIC50 8.0; human; PMID 28820959)
6. compound 12 [PMID: 27448772] (inhibitor, inhibition; pIC50 8.0; human; PMID 27448772)
7. compound 17d [PMID: 23099093] (inhibitor, inhibition; pIC50 7.9; human; PMID 23099093)
8. compound 25 [PMID: 28038940] (inhibitor, inhibition, non-selective; pIC50 8.6; human; PMID 28038940)
9. compound 5 [PMID: 28038940] (inhibitor, inhibition, non-selective; pIC50 7.3; human; PMID 28038940)